RHEA:69999: L-threonine(in) + Na(+)(in) = L-threonine(out) + Na(+)(out)

Left side:
- L-threonine [L-threonine zwitterion] (inside): CHEBI:57926; formula C4H9NO3, charge 0; SMILES C[C@@H](O)[C@H]([NH3+])C(=O)[O-]
- Na(+) [sodium(1+)] (inside): CHEBI:29101; formula Na, charge 1; SMILES [Na+]
Right side:
- L-threonine [L-threonine zwitterion] (outside): CHEBI:57926; formula C4H9NO3, charge 0; SMILES C[C@@H](O)[C@H]([NH3+])C(=O)[O-]
- Na(+) [sodium(1+)] (outside): CHEBI:29101; formula Na, charge 1; SMILES [Na+]
Reaction SMILES (left to right): C[C@@H](O)[C@H]([NH3+])C(=O)[O-].[Na+]>>C[C@@H](O)[C@H]([NH3+])C(=O)[O-].[Na+]
Status: approved, transport across a membrane, chemically balanced.
Cross-references: Reactome R-HSA-352059.3; Reactome R-HSA-352108.3; Reactome R-HSA-352371.3

Enzymes curated in Swiss-Prot (172 proteins, 160 organisms):
- Escherichia coli (strain K12): sstT, Serine/threonine transporter SstT (P0AGE4; physiological direction right-to-left; experimental; PMID:12097162, PMID:9852024)
- Homo sapiens (Human): SLC38A4, Sodium-coupled neutral amino acid transporter 4 (Q969I6; physiological direction right-to-left; experimental; PMID:33928121); SLC38A2, Sodium-coupled neutral amino acid symporter 2 (Q96QD8; physiological direction right-to-left; by similarity); SLC38A1, Sodium-coupled neutral amino acid symporter 1 (Q9H2H9; physiological direction right-to-left; by similarity); SLC6A15, Sodium-dependent neutral amino acid transporter B(0)AT2 (Q9H2J7; experimental; PMID:16226721)
- Mus musculus (Mouse): Slc6a15, Sodium-dependent neutral amino acid transporter B(0)AT2 (Q8BG16; experimental; PMID:16185194); Slc38a2, Sodium-coupled neutral amino acid symporter 2 (Q8CFE6; physiological direction right-to-left; by similarity); Slc38a1, Sodium-coupled neutral amino acid symporter 1 (Q8K2P7; physiological direction right-to-left; by similarity); Slc38a4, Sodium-coupled neutral amino acid transporter 4 (Q8R1S9; physiological direction right-to-left; by similarity)
- Rattus norvegicus (Rat): Slc6a15, Sodium-dependent neutral amino acid transporter B(0)AT2 (Q08469; by similarity); Slc38a4, Sodium-coupled neutral amino acid transporter 4 (Q9EQ25; physiological direction right-to-left; experimental; PMID:11118514); Slc38a2, Sodium-coupled neutral amino acid symporter 2 (Q9JHE5; physiological direction right-to-left; experimental; PMID:10747860); Slc38a1, Sodium-coupled neutral amino acid symporter 1 (Q9JM15; physiological direction right-to-left; experimental; PMID:11692272, PMID:12684517)
- Acidovorax sp. (strain JS42): sstT, Serine/threonine transporter SstT (A1W857; physiological direction right-to-left; by sequence model)
- Acinetobacter baumannii (strain AB0057): sstT, Serine/threonine transporter SstT (B7I4Z5; physiological direction right-to-left; by sequence model)
- Acinetobacter baumannii (strain AB307-0294): sstT, Serine/threonine transporter SstT (B7H3P4; physiological direction right-to-left; by sequence model)
- Acinetobacter baumannii (strain ACICU): sstT, Serine/threonine transporter SstT (B2HZB0; physiological direction right-to-left; by sequence model)
- Acinetobacter baumannii (strain ATCC 17978 / DSM 105126 / CIP 53.77 / LMG 1025 / NCDC KC755 / 5377): sstT, Serine/threonine transporter SstT (A3M4X1; physiological direction right-to-left; by sequence model)
- Acinetobacter baumannii (strain AYE): sstT, Serine/threonine transporter SstT (B0VCY6; physiological direction right-to-left; by sequence model)
- Acinetobacter baumannii (strain SDF): sstT, Serine/threonine transporter SstT (B0VR07; physiological direction right-to-left; by sequence model)
- Acinetobacter baylyi (strain ATCC 33305 / BD413 / ADP1): sstT, Serine/threonine transporter SstT (Q6FB65; physiological direction right-to-left; by sequence model)
- Actinobacillus pleuropneumoniae serotype 3 (strain JL03): sstT, Serine/threonine transporter SstT (B0BP47; physiological direction right-to-left; by sequence model)
- Actinobacillus pleuropneumoniae serotype 5b (strain L20): sstT, Serine/threonine transporter SstT (A3N0C9; physiological direction right-to-left; by sequence model)
- Actinobacillus pleuropneumoniae serotype 7 (strain AP76): sstT, Serine/threonine transporter SstT (B3GXM1; physiological direction right-to-left; by sequence model)
- Actinobacillus succinogenes (strain ATCC 55618 / DSM 22257 / CCUG 43843 / 130Z): sstT, Serine/threonine transporter SstT (A6VMW8; physiological direction right-to-left; by sequence model)
- Aeromonas hydrophila subsp. hydrophila (strain ATCC 7966 / DSM 30187 / BCRC 13018 / CCUG 14551 / JCM 1027 / KCTC 2358 / NCIMB 9240 / NCTC 8049): sstT, Serine/threonine transporter SstT (A0KL02; physiological direction right-to-left; by sequence model)
- Aeromonas salmonicida (strain A449): sstT, Serine/threonine transporter SstT (A4SN74; physiological direction right-to-left; by sequence model)
- Aliivibrio fischeri (strain ATCC 700601 / ES114) (Vibrio fischeri): sstT, Serine/threonine transporter SstT (Q5DZC3; physiological direction right-to-left; by sequence model)
- Bifidobacterium adolescentis (strain ATCC 15703 / DSM 20083 / NCTC 11814 / E194a): sstT, Serine/threonine transporter SstT (A1A0M3; physiological direction right-to-left; by sequence model)
- Bos taurus (Bovine): SLC38A2, Sodium-coupled neutral amino acid symporter 2 (A2VE31; physiological direction right-to-left; by similarity); SLC6A15, Sodium-dependent neutral amino acid transporter B(0)AT2 (Q9XS59; by similarity)
- Campylobacter fetus subsp. fetus (strain 82-40): sstT, Serine/threonine transporter SstT (A0RNW2; physiological direction right-to-left; by sequence model)
- Campylobacter hominis (strain ATCC BAA-381 / DSM 21671 / CCUG 45161 / LMG 19568 / NCTC 13146 / CH001A): sstT, Serine/threonine transporter SstT (A7I2B9; physiological direction right-to-left; by sequence model)
- Campylobacter jejuni (strain RM1221): sstT, Serine/threonine transporter SstT (Q5HU07; physiological direction right-to-left; by sequence model)
- Campylobacter jejuni subsp. doylei (strain ATCC BAA-1458 / RM4099 / 269.97): sstT, Serine/threonine transporter SstT (A7H2R0; physiological direction right-to-left; by sequence model)
- Campylobacter jejuni subsp. jejuni serotype O:2 (strain ATCC 700819 / NCTC 11168): sstT, Serine/threonine transporter SstT (Q0P9F7; physiological direction right-to-left; by sequence model)
- Campylobacter jejuni subsp. jejuni serotype O:23/36 (strain 81-176): sstT, Serine/threonine transporter SstT (A1W084; physiological direction right-to-left; by sequence model)
- Campylobacter jejuni subsp. jejuni serotype O:6 (strain 81116 / NCTC 11828): sstT, Serine/threonine transporter SstT (A8FMF0; physiological direction right-to-left; by sequence model)
- Campylobacter lari (strain RM2100 / D67 / ATCC BAA-1060): sstT, Serine/threonine transporter SstT (B9KCT5; physiological direction right-to-left; by sequence model)
- Chromohalobacter israelensis (strain ATCC BAA-138 / DSM 3043 / CIP 106854 / NCIMB 13768 / 1H11) (Chromohalobacter salexigens): sstT, Serine/threonine transporter SstT (Q1QTI8; physiological direction right-to-left; by sequence model)
- Citrobacter koseri (strain ATCC BAA-895 / CDC 4225-83 / SGSC4696): sstT, Serine/threonine transporter SstT (A8APY4; physiological direction right-to-left; by sequence model)
- Colwellia psychrerythraea (strain 34H / ATCC BAA-681) (Vibrio psychroerythus): sstT, Serine/threonine transporter SstT (Q485F0; physiological direction right-to-left; by sequence model)
- Cronobacter sakazakii (strain ATCC BAA-894) (Enterobacter sakazakii): sstT, Serine/threonine transporter SstT (A7MIT0; physiological direction right-to-left; by sequence model)
- Danio rerio (Zebrafish) (Brachydanio rerio): slc38a2, Sodium-coupled neutral amino acid symporter 2 (Q5SPB1; physiological direction right-to-left; by similarity)
- Desulfitobacterium hafniense (strain Y51): sstT, Serine/threonine transporter SstT (Q24XD0; physiological direction right-to-left; by sequence model)
- Desulfotalea psychrophila (strain LSv54 / DSM 12343): sstT, Serine/threonine transporter SstT (Q6AS08; physiological direction right-to-left; by sequence model)
- Ectopseudomonas mendocina (strain ymp) (Pseudomonas mendocina): sstT, Serine/threonine transporter SstT (A4XW98; physiological direction right-to-left; by sequence model)
- Edwardsiella ictaluri (strain 93-146): sstT, Serine/threonine transporter SstT (C5BH58; physiological direction right-to-left; by sequence model)
- Enterobacter sp. (strain 638): sstT, Serine/threonine transporter SstT (A4WES2; physiological direction right-to-left; by sequence model)
- Enterococcus faecalis (strain ATCC 700802 / V583): sstT, Serine/threonine transporter SstT (Q82ZN5; physiological direction right-to-left; by sequence model)
- Erwinia tasmaniensis (strain DSM 17950 / CFBP 7177 / CIP 109463 / NCPPB 4357 / Et1/99): sstT, Serine/threonine transporter SstT (B2VDB2; physiological direction right-to-left; by sequence model)
- Escherichia coli (strain UTI89 / UPEC): sstT, Serine/threonine transporter SstT (Q1R6P1; physiological direction right-to-left; by sequence model)
- Escherichia coli O157:H7: sstT, Serine/threonine transporter SstT (P0AGE5; physiological direction right-to-left; by sequence model)
- Escherichia coli O1:K1 / APEC: sstT, Serine/threonine transporter SstT (A1AG06; physiological direction right-to-left; by sequence model)
- Escherichia coli O6:H1 (strain CFT073 / ATCC 700928 / UPEC): sstT, Serine/threonine transporter SstT (Q8FDE0; physiological direction right-to-left; by sequence model)
- Escherichia coli O6:K15:H31 (strain 536 / UPEC): sstT, Serine/threonine transporter SstT (Q0TD17; physiological direction right-to-left; by sequence model)
- Gallus gallus (Chicken): SLC38A2, Sodium-coupled neutral amino acid symporter 2 (Q5F468; physiological direction right-to-left; by similarity)
- Geobacillus thermodenitrificans (strain NG80-2): sstT, Serine/threonine transporter SstT (A4IK45; physiological direction right-to-left; by sequence model)
- Glaesserella parasuis serovar 5 (strain SH0165) (Haemophilus parasuis): sstT, Serine/threonine transporter SstT (B8F3C3; physiological direction right-to-left; by sequence model)
- Haemophilus ducreyi (strain 35000HP / ATCC 700724): sstT, Serine/threonine transporter SstT (Q7VLY3; physiological direction right-to-left; by sequence model)
- Haemophilus influenzae (strain 86-028NP): sstT, Serine/threonine transporter SstT (Q4QKQ5; physiological direction right-to-left; by sequence model)
- Haemophilus influenzae (strain ATCC 51907 / DSM 11121 / KW20 / Rd): sstT, Serine/threonine transporter SstT (P45246; physiological direction right-to-left; by sequence model)
- Haemophilus influenzae (strain PittEE): sstT, Serine/threonine transporter SstT (A5UCD6; physiological direction right-to-left; by sequence model)
- Haemophilus influenzae (strain PittGG): sstT, Serine/threonine transporter SstT (A5UEG3; physiological direction right-to-left; by sequence model)
- Histophilus somni (strain 129Pt) (Haemophilus somnus): sstT, Serine/threonine transporter SstT (Q0I455; physiological direction right-to-left; by sequence model)
- Histophilus somni (strain 2336) (Haemophilus somnus): sstT, Serine/threonine transporter SstT (B0UT97; physiological direction right-to-left; by sequence model)
- Klebsiella pneumoniae subsp. pneumoniae (strain ATCC 700721 / MGH 78578): sstT, Serine/threonine transporter SstT (A6TEC8; physiological direction right-to-left; by sequence model)
- Klebsiella variicola (strain 342) (Klebsiella pneumoniae): sstT, Serine/threonine transporter SstT (B5XTX0; physiological direction right-to-left; by sequence model)
- Lacticaseibacillus casei (strain BL23) (Lactobacillus casei): sstT, Serine/threonine transporter SstT (B3W6Y1; physiological direction right-to-left; by sequence model)
- Lacticaseibacillus paracasei (strain ATCC 334 / BCRC 17002 / CCUG 31169 / CIP 107868 / KCTC 3260 / NRRL B-441) (Lactobacillus paracasei): sstT, Serine/threonine transporter SstT (Q03BE8; physiological direction right-to-left; by sequence model)
- Laribacter hongkongensis (strain HLHK9): sstT, Serine/threonine transporter SstT (C1D5J3; physiological direction right-to-left; by sequence model)
- Mannheimia succiniciproducens (strain KCTC 0769BP / MBEL55E): sstT, Serine/threonine transporter SstT (Q65UC1; physiological direction right-to-left; by sequence model)
- Marinobacter nauticus (strain ATCC 700491 / DSM 11845 / VT8) (Marinobacter aquaeolei): sstT, Serine/threonine transporter SstT (A1U277; physiological direction right-to-left; by sequence model)
- Neisseria gonorrhoeae (strain ATCC 700825 / FA 1090): sstT, Serine/threonine transporter SstT (Q5F5G9; physiological direction right-to-left; by sequence model)
- Neisseria gonorrhoeae (strain NCCP11945): sstT, Serine/threonine transporter SstT (B4RQT5; physiological direction right-to-left; by sequence model)
- Neisseria meningitidis serogroup A / serotype 4A (strain DSM 15465 / Z2491): sstT, Serine/threonine transporter SstT (A1IPD7; physiological direction right-to-left; by sequence model)
- Neisseria meningitidis serogroup B (strain ATCC BAA-335 / MC58): sstT, Serine/threonine transporter SstT (Q9JXB8; physiological direction right-to-left; by sequence model)
- Neisseria meningitidis serogroup C (strain 053442): sstT, Serine/threonine transporter SstT (A9M4B4; physiological direction right-to-left; by sequence model)
- Neisseria meningitidis serogroup C / serotype 2a (strain ATCC 700532 / DSM 15464 / FAM18): sstT, Serine/threonine transporter SstT (A1KWK2; physiological direction right-to-left; by sequence model)
- Pan paniscus (Pygmy chimpanzee) (Bonobo): SLC38A2, Sodium-coupled neutral amino acid symporter 2 (A1YG32; physiological direction right-to-left; by similarity)
- Pasteurella multocida (strain Pm70): sstT, Serine/threonine transporter SstT (Q9CMD9; physiological direction right-to-left; by sequence model)
- Pectobacterium atrosepticum (strain SCRI 1043 / ATCC BAA-672) (Erwinia carotovora subsp. atroseptica): sstT, Serine/threonine transporter SstT (Q6D9G4; physiological direction right-to-left; by sequence model)
- Pectobacterium carotovorum subsp. carotovorum (strain PC1): sstT, Serine/threonine transporter SstT (C6DKF1; physiological direction right-to-left; by sequence model)
- Photobacterium profundum (strain SS9): sstT, Serine/threonine transporter SstT (Q6LG82; physiological direction right-to-left; by sequence model)
- Photorhabdus laumondii subsp. laumondii (strain DSM 15139 / CIP 105565 / TT01) (Photorhabdus luminescens subsp. laumondii): sstT, Serine/threonine transporter SstT (Q7N0A2; physiological direction right-to-left; by sequence model)
- Pongo abelii (Sumatran orangutan) (Pongo pygmaeus abelii): SLC38A1, Sodium-coupled neutral amino acid symporter 1 (Q5R443; physiological direction right-to-left; by similarity); SLC6A15, Sodium-dependent neutral amino acid transporter B(0)AT2 (Q5R9C2; by similarity); SLC38A4, Sodium-coupled neutral amino acid transporter 4 (Q5RE87; physiological direction right-to-left; by similarity)
- Proteus mirabilis (strain HI4320): sstT, Serine/threonine transporter SstT (B4EXQ1; physiological direction right-to-left; by sequence model)
- Pseudomonas aeruginosa (strain ATCC 15692 / DSM 22644 / CIP 104116 / JCM 14847 / LMG 12228 / 1C / PRS 101 / PAO1): sstT, Serine/threonine transporter SstT (Q9I273; physiological direction right-to-left; by sequence model)
- Pseudomonas aeruginosa (strain LESB58): sstT, Serine/threonine transporter SstT (B7VA62; physiological direction right-to-left; by sequence model)
- Pseudomonas aeruginosa (strain UCBPP-PA14): sstT, Serine/threonine transporter SstT (Q02LI9; physiological direction right-to-left; by sequence model)
- Pseudomonas entomophila (strain DSM 28517 / CCUG 61470 / CECT 7985 / L48): sstT, Serine/threonine transporter SstT (Q1IB53; physiological direction right-to-left; by sequence model)
- Pseudomonas fluorescens (strain ATCC BAA-477 / NRRL B-23932 / Pf-5): sstT, Serine/threonine transporter SstT (Q4K9I6; physiological direction right-to-left; by sequence model)
- Pseudomonas fluorescens (strain Pf0-1): sstT, Serine/threonine transporter SstT (Q3K9V7; physiological direction right-to-left; by sequence model)
- Pseudomonas paraeruginosa (strain DSM 24068 / PA7) (Pseudomonas aeruginosa (strain PA7)): sstT, Serine/threonine transporter SstT (A6V6C0; physiological direction right-to-left; by sequence model)
- Pseudomonas putida (strain ATCC 47054 / DSM 6125 / CFBP 8728 / NCIMB 11950 / KT2440): sstT, Serine/threonine transporter SstT (Q88K49; physiological direction right-to-left; by sequence model)
- Pseudomonas putida (strain ATCC 700007 / DSM 6899 / JCM 31910 / BCRC 17059 / LMG 24140 / F1): sstT, Serine/threonine transporter SstT (A5W5G7; physiological direction right-to-left; by sequence model)
- Pseudomonas putida (strain GB-1): sstT, Serine/threonine transporter SstT (B0KLP3; physiological direction right-to-left; by sequence model)
- Pseudomonas putida (strain W619): sstT, Serine/threonine transporter SstT (B1JAB5; physiological direction right-to-left; by sequence model)
- Psychrobacter arcticus (strain DSM 17307 / VKM B-2377 / 273-4): sstT, Serine/threonine transporter SstT (Q4FVP3; physiological direction right-to-left; by sequence model)
- Psychrobacter cryohalolentis (strain ATCC BAA-1226 / DSM 17306 / VKM B-2378 / K5): sstT, Serine/threonine transporter SstT (Q1QES0; physiological direction right-to-left; by sequence model)
- Psychrobacter sp. (strain PRwf-1): sstT, Serine/threonine transporter SstT (A5WBH0; physiological direction right-to-left; by sequence model)
- Psychromonas ingrahamii (strain DSM 17664 / CCUG 51855 / 37): sstT, Serine/threonine transporter SstT (A1SS94; physiological direction right-to-left; by sequence model)
- Salmonella agona (strain SL483): sstT, Serine/threonine transporter SstT (B5F6N2; physiological direction right-to-left; by sequence model)
- Salmonella arizonae (strain ATCC BAA-731 / CDC346-86 / RSK2980): sstT, Serine/threonine transporter SstT (A9MPT8; physiological direction right-to-left; by sequence model)
- Salmonella choleraesuis (strain SC-B67): sstT, Serine/threonine transporter SstT (Q57JN4; physiological direction right-to-left; by sequence model)
- Salmonella dublin (strain CT_02021853): sstT, Serine/threonine transporter SstT (B5FHW0; physiological direction right-to-left; by sequence model)
- Salmonella enteritidis PT4 (strain P125109): sstT, Serine/threonine transporter SstT (B5QZQ4; physiological direction right-to-left; by sequence model)
- Salmonella heidelberg (strain SL476): sstT, Serine/threonine transporter SstT (B4TIV3; physiological direction right-to-left; by sequence model)
- Salmonella newport (strain SL254): sstT, Serine/threonine transporter SstT (B4T695; physiological direction right-to-left; by sequence model)
- Salmonella paratyphi A (strain AKU_12601): sstT, Serine/threonine transporter SstT (B5BGE1; physiological direction right-to-left; by sequence model)
- Salmonella paratyphi A (strain ATCC 9150 / SARB42): sstT, Serine/threonine transporter SstT (Q5PCA7; physiological direction right-to-left; by sequence model)
- Salmonella paratyphi B (strain ATCC BAA-1250 / SPB7): sstT, Serine/threonine transporter SstT (A9N608; physiological direction right-to-left; by sequence model)
- Salmonella paratyphi C (strain RKS4594): sstT, Serine/threonine transporter SstT (C0PYZ8; physiological direction right-to-left; by sequence model)
- Salmonella schwarzengrund (strain CVM19633): sstT, Serine/threonine transporter SstT (B4TVV9; physiological direction right-to-left; by sequence model)
- Salmonella typhi: sstT, Serine/threonine transporter SstT (Q8Z3L4; physiological direction right-to-left; by sequence model)
- Salmonella typhimurium (strain LT2 / SGSC1412 / ATCC 700720): sstT, Serine/threonine transporter SstT (Q8ZLX1; physiological direction right-to-left; by sequence model)
- Serratia proteamaculans (strain 568): sstT, Serine/threonine transporter SstT (A8GJX3; physiological direction right-to-left; by sequence model)
- Shewanella amazonensis (strain ATCC BAA-1098 / SB2B): sstT, Serine/threonine transporter SstT (A1S7P9; physiological direction right-to-left; by sequence model)
- Shewanella denitrificans (strain OS217 / ATCC BAA-1090 / DSM 15013): sstT, Serine/threonine transporter SstT (Q12L71; physiological direction right-to-left; by sequence model)
- Shewanella frigidimarina (strain NCIMB 400): sstT, Serine/threonine transporter SstT (Q07ZL7; physiological direction right-to-left; by sequence model)
- Shewanella halifaxensis (strain HAW-EB4): sstT, Serine/threonine transporter SstT (B0TNC7; physiological direction right-to-left; by sequence model)
- Shewanella loihica (strain ATCC BAA-1088 / PV-4): sstT, Serine/threonine transporter SstT (A3QCX7; physiological direction right-to-left; by sequence model)
- Shewanella oneidensis (strain ATCC 700550 / JCM 31522 / CIP 106686 / LMG 19005 / NCIMB 14063 / MR-1): sstT, Serine/threonine transporter SstT (Q8ECL5; physiological direction right-to-left; by sequence model)
- Shewanella pealeana (strain ATCC 700345 / ANG-SQ1): sstT, Serine/threonine transporter SstT (A8H2K2; physiological direction right-to-left; by sequence model)
- Shewanella sp. (strain ANA-3): sstT, Serine/threonine transporter SstT (A0KV41; physiological direction right-to-left; by sequence model)
- Shewanella sp. (strain MR-4): sstT, Serine/threonine transporter SstT (Q0HKG6; physiological direction right-to-left; by sequence model)
- Shewanella sp. (strain MR-7): sstT, Serine/threonine transporter SstT (Q0HWR8; physiological direction right-to-left; by sequence model)
- Shewanella sp. (strain W3-18-1): sstT, Serine/threonine transporter SstT (A1RI59; physiological direction right-to-left; by sequence model)
- Shewanella woodyi (strain ATCC 51908 / MS32): sstT, Serine/threonine transporter SstT (B1KNF6; physiological direction right-to-left; by sequence model)
- Shigella boydii serotype 4 (strain Sb227): sstT, Serine/threonine transporter SstT (Q31WU4; physiological direction right-to-left; by sequence model)
- Shigella dysenteriae serotype 1 (strain Sd197): sstT, Serine/threonine transporter SstT (Q32BN2; physiological direction right-to-left; by sequence model)
- Shigella flexneri: sstT, Serine/threonine transporter SstT (Q83Q34; physiological direction right-to-left; by sequence model)
- Shigella flexneri serotype 5b (strain 8401): sstT, Serine/threonine transporter SstT (Q0T0H9; physiological direction right-to-left; by sequence model)
- Shigella sonnei (strain Ss046): sstT, Serine/threonine transporter SstT (Q3YXE2; physiological direction right-to-left; by sequence model)
- Streptococcus agalactiae serotype III (strain NEM316): sstT, Serine/threonine transporter SstT (Q8E3S4; physiological direction right-to-left; by sequence model)
- Streptococcus agalactiae serotype Ia (strain ATCC 27591 / A909 / CDC SS700): sstT, Serine/threonine transporter SstT (Q3JZQ1; physiological direction right-to-left; by sequence model)
- Streptococcus agalactiae serotype V (strain ATCC BAA-611 / 2603 V/R): sstT, Serine/threonine transporter SstT (Q8DY58; physiological direction right-to-left; by sequence model)
- Streptococcus equi subsp. equi (strain 4047): sstT, Serine/threonine transporter SstT (C0M824; physiological direction right-to-left; by sequence model)
- Streptococcus equi subsp. zooepidemicus (strain H70): sstT, Serine/threonine transporter SstT (C0MG44; physiological direction right-to-left; by sequence model)
- Streptococcus equi subsp. zooepidemicus (strain MGCS10565): sstT, Serine/threonine transporter SstT (B4U4T7; physiological direction right-to-left; by sequence model)
- Streptococcus pyogenes serotype M1: sstT, Serine/threonine transporter SstT (Q9A1E0; physiological direction right-to-left; by sequence model)
- Streptococcus pyogenes serotype M12 (strain MGAS2096): sstT, Serine/threonine transporter SstT (Q1JDG4; physiological direction right-to-left; by sequence model)
- Streptococcus pyogenes serotype M12 (strain MGAS9429): sstT, Serine/threonine transporter SstT (Q1JND7; physiological direction right-to-left; by sequence model)
- Streptococcus pyogenes serotype M18 (strain MGAS8232): sstT, Serine/threonine transporter SstT (Q8P2K3; physiological direction right-to-left; by sequence model)
- Streptococcus pyogenes serotype M2 (strain MGAS10270): sstT, Serine/threonine transporter SstT (Q1JII6; physiological direction right-to-left; by sequence model)
- Streptococcus pyogenes serotype M28 (strain MGAS6180): sstT, Serine/threonine transporter SstT (Q48V75; physiological direction right-to-left; by sequence model)
- Streptococcus pyogenes serotype M3 (strain ATCC BAA-595 / MGAS315): sstT, Serine/threonine transporter SstT (P0DF78; physiological direction right-to-left; by sequence model)
- Streptococcus pyogenes serotype M3 (strain SSI-1): sstT, Serine/threonine transporter SstT (P0DF79; physiological direction right-to-left; by sequence model)
- Streptococcus pyogenes serotype M4 (strain MGAS10750): sstT, Serine/threonine transporter SstT (Q1J8E1; physiological direction right-to-left; by sequence model)
- Streptococcus pyogenes serotype M5 (strain Manfredo): sstT, Serine/threonine transporter SstT (A2RGC2; physiological direction right-to-left; by sequence model)
- Streptococcus pyogenes serotype M6 (strain ATCC BAA-946 / MGAS10394): sstT, Serine/threonine transporter SstT (Q5XDS5; physiological direction right-to-left; by sequence model)
- Streptococcus suis (strain 05ZYH33): sstT, Serine/threonine transporter SstT (A4VWE0; physiological direction right-to-left; by sequence model)
- Streptococcus suis (strain 98HAH33): sstT, Serine/threonine transporter SstT (A4W2P4; physiological direction right-to-left; by sequence model)
- Streptococcus thermophilus (strain ATCC BAA-250 / LMG 18311): sstT, Serine/threonine transporter SstT (Q5M5Z0; physiological direction right-to-left; by sequence model)
- Streptococcus thermophilus (strain ATCC BAA-491 / LMD-9): sstT, Serine/threonine transporter SstT (Q03MC5; physiological direction right-to-left; by sequence model)
- Streptococcus thermophilus (strain CNRZ 1066): sstT, Serine/threonine transporter SstT (Q5M1F4; physiological direction right-to-left; by sequence model)
- Stutzerimonas stutzeri (strain A1501) (Pseudomonas stutzeri): sstT, Serine/threonine transporter SstT (A4VKR4; physiological direction right-to-left; by sequence model)
- Tolumonas auensis (strain DSM 9187 / NBRC 110442 / TA 4): sstT, Serine/threonine transporter SstT (C4L975; physiological direction right-to-left; by sequence model)
- Vibrio cholerae serotype O1 (strain ATCC 39315 / El Tor Inaba N16961): sstT, Serine/threonine transporter SstT (Q9KNC9; physiological direction right-to-left; by sequence model)
- Vibrio parahaemolyticus serotype O3:K6 (strain RIMD 2210633): sstT, Serine/threonine transporter SstT (Q87FP8; physiological direction right-to-left; by sequence model)
- Vibrio vulnificus (strain CMCP6): sstT, Serine/threonine transporter SstT (Q8D4Q1; physiological direction right-to-left; by sequence model)
- Vibrio vulnificus (strain YJ016): sstT, Serine/threonine transporter SstT (Q7MGA3; physiological direction right-to-left; by sequence model)
- Xenopus tropicalis (Western clawed frog) (Silurana tropicalis): slc38a2, Sodium-coupled neutral amino acid symporter 2 (Q5XH90; physiological direction right-to-left; by similarity)
- Yersinia enterocolitica serotype O:8 / biotype 1B (strain NCTC 13174 / 8081): sstT, Serine/threonine transporter SstT (A1JR18; physiological direction right-to-left; by sequence model)
- Yersinia pestis: sstT, Serine/threonine transporter SstT (Q0WJ82; physiological direction right-to-left; by sequence model)
- Yersinia pestis (strain Pestoides F): sstT, Serine/threonine transporter SstT (A4THM4; physiological direction right-to-left; by sequence model)
- Yersinia pestis bv. Antiqua (strain Antiqua): sstT, Serine/threonine transporter SstT (Q1C306; physiological direction right-to-left; by sequence model)
- Yersinia pestis bv. Antiqua (strain Nepal516): sstT, Serine/threonine transporter SstT (Q1CMJ5; physiological direction right-to-left; by sequence model)
- Yersinia pseudotuberculosis serotype I (strain IP32953): sstT, Serine/threonine transporter SstT (Q665P2; physiological direction right-to-left; by sequence model)
- Yersinia pseudotuberculosis serotype O:1b (strain IP 31758): sstT, Serine/threonine transporter SstT (A7FE10; physiological direction right-to-left; by sequence model)

Literature: PMID:16226721, PMID:11118514, PMID:16185194, PMID:33928121, PMID:8340364, PMID:11414754, PMID:12684517
